Organism: Pyrobaculum aerophilum (strain ATCC 51768 / DSM 7523 / JCM 9630 / CIP 104966 / NBRC 100827 / IM2)

Sub-pathway: S-methyl-5-thio-alpha-D-ribose 1-phosphate from S-methyl-5'-thioadenosine (phosphorylase route)
Step 1 of 1: S-methyl-5'-thioadenosine phosphorylase, gene mtnP (PAE3338), UniProt Q8ZTB2, EC 2.4.2.28
  S-methyl-5'-thioadenosine + phosphate = 5-(methylsulfanyl)-alpha-D-ribose 1-phosphate + adenine [RHEA:11852]
  Function: Catalyzes the reversible phosphorylation of S-methyl-5'-thioadenosine (MTA) to adenine and 5-methylthioribose-1-phosphate. Involved in the breakdown of MTA, a major by-product of polyamine biosynthesis. Responsible for the first step in the methionine salvage pathway after MTA has been generated from S-adenosylmethionine. Has broad substrate specificity with 6-aminopurine nucleosides as preferred substrates.
  Evidence for the pathway: by sequence model

Pathway: L-methionine biosynthesis via salvage pathway (amino-acid biosynthesis) in Pyrobaculum aerophilum (strain ATCC 51768 / DSM 7523 / JCM 9630 / CIP 104966 / NBRC 100827 / IM2).
